CFAP73 (Homo sapiens): relations recorded in Comparative Toxicogenomics Database
This database curates links between chemicals and genes. Its gene-to-gene pairs are inferred by rule, often only because both genes are linked to the same chemical, so the cited papers may not show a direct effect.

CFAP73 has its expression controlled by NOG [PMID 27188386].
CFAP73 is affected by dorsomorphin [PMID 27188386]; formaldehyde [PMID 27664576]; perfluorooctanoic acid [PMID 36326898]; phenylmercury acetate [PMID 27188386]; sodium arsenite [PMID 34032870]; valproic acid [PMID 29154799].